# Axin1 (axin 1)

Organism: Rattus norvegicus
Source: PhosphoSitePlus regulatory sites

Modified sites with a known effect (6):
- S317 phosphorylation: YALAPATsANDSEQQ | process: cytoskeletal reorganization | note: Phosphorylation regulates responsive to Sema3A induced growth cone collapse. | PMID 22933777
- S321 phosphorylation: PATSANDsEQQSLSS | process: cytoskeletal reorganization | note: Phosphorylation regulates responsive to Sema3A induced growth cone collapse. | PMID 22933777
- S325 phosphorylation: ANDSEQQsLSSDADT | process: cytoskeletal reorganization | note: Phosphorylation regulates responsive to Sema3A induced growth cone collapse. | PMID 22933777
- T480 phosphorylation: HVQRVMRtPGCQSPG | domain Axin_b-cat_bind | process: cytoskeletal reorganization | note: Phosphorylation regulates responsive to Sema3A induced growth cone collapse. | PMID 22933777
- S485 phosphorylation: MRTPGCQsPGPGHRS | domain Axin_b-cat_bind | process: cytoskeletal reorganization | note: Phosphorylation regulates responsive to Sema3A induced growth cone collapse. | PMID 22933777
- S492 phosphorylation: SPGPGHRsPDSGHVA | domain Axin_b-cat_bind | process: cytoskeletal reorganization | note: Phosphorylation regulates responsive to Sema3A induced growth cone collapse. | PMID 22933777

Protein type: Adaptor/scaffold; Tumor suppressor
UniProt: O70239
